EC 4.2.3.127: beta-copaene synthase (BRENDA)
Reaction: (2E,6E)-farnesyl diphosphate = beta-copaene + diphosphate
Class: Lyases > Carbon-oxygen lyases > Acting on phosphates
Synonyms: Cop4, sesquiterpene synthase

Protein in Coprinopsis cinerea: COP4 (A8NU13) (gene cop4) [Agger 2009]; COP4 (A8NU13) [Lopez-Gallego 2010a, Lopez-Gallego 2010b]
Reaction and mechanism in Coprinopsis cinerea: (2E,6E)-farnesyl diphosphate = beta-copaene + diphosphate (the reaction mechanism requires first the isomerization of all-trans (E,E)-FPP at the 2,3 double bond to generate a cisoid-farnesyl cation. Cop4 then catalyzes a 1,10 ring closure of this farnesyl cation isomer to form the secondary cis-germacrene-dienyl cation. Cop4 generates a tertiary cadinyl cation which upon deprotonation yields its major cyclization product delta-cadinene. The cadinyl cation reacts further to yield other cyclization products beta-cubebene, cubebol, beta-copaene, and sativene) [Agger 2009]; (2E,6E)-farnesyl diphosphate = beta-copaene + diphosphate (cyclization reaction mechanism, overview) [Lopez-Gallego 2010b]
Natural substrates and products in Coprinopsis cinerea: Cop4 synthesizes delta-cadinene as its major product, cf. EC 4.2.3.13. Cop4 cultures produce several sesquiterpene compounds betacubebene, sativene, beta-copaene, and cubebol [Agger 2009]; (2E,6E)-farnesyl diphosphate -> beta-copaene + diphosphate (Cop4 produces 10 different sesquiterpene products with delta-cadinene and beta-copaene as the major products in vivo) [Lopez-Gallego 2010a]; (2E,6E)-farnesyl diphosphate -> beta-copaene + diphosphate [Lopez-Gallego 2010b]
Substrates and products in Coprinopsis cinerea: Escherichia coli strains expressing Cop4 accumulate delta-cadinene as the major terpenoid, accounting for about 40% of the total sesquiterpenes detected [Agger 2009]; (2E,6E)-farnesyl diphosphate -> beta-copaene + diphosphate [Lopez-Gallego 2010a]; (2E,6E)-farnesyl diphosphate -> beta-copaene + diphosphate (conversion of (E,E)-farnesyl diphosphate proceeds via an (E,E)-germacradienyl carbocation in the case of Cop4. Cyclization of all-trans-farnesyl diphosphate compared to the cyclization of the cis-trans isomer of farnesyl diphosphate serving as a surrogate for the secondary cisoid neryl cation intermediate generated by sesquiterpene synthases capable of isomerizing the C2-C3 bond of all-trans-farnesyl diphosphate. (Z,E)-FPP is cyclized via a (6S)-beta-bisabolene carbocation by Cop4) [Lopez-Gallego 2010b]; (E)-geranyl diphosphate -> ? (the enzyme accepts (E)-geranyl diphosphate as a substrate, but the catalytic efficiency with the shorter prenyl-diphosphate substrate is lower compared to their longer farnesyl diphosphate substrate) [Lopez-Gallego 2010b]; Cop4 is a catalytically promiscuous enzyme that cyclizes (E,E)-farnesyl diphosphate into multiple products, including (-)-germacrene D and cubebol. But changing the pH of the reaction drastically alters the fidelity of Cop4 and makes it a highly selective enzyme [Lopez-Gallego 2010b]
Metals and ions in Coprinopsis cinerea: Mg2+ (required) [Lopez-Gallego 2010a]; the enzyme contains the metal-binding DDXXD motif [Lopez-Gallego 2010a]; Mg2+ (dependent on, two consensus sequences - an aspartate rich DDXXD/E and a NSE/DTE motif - located at the entrance of the active site coordinate a trinuclear Mg2+ cluster. In reactions where Mg2+ is replaced with either Mn2+ or K+ is the disappearance of beta-copaene) [Lopez-Gallego 2010b]; in presence of the divalent cation Mn2+, Cop4 favors a reaction path that ends after one cyclization in (-)-germacrene D [Lopez-Gallego 2010b]
KM in Coprinopsis cinerea: 0.011 mM for (2E,6E)-farnesyl diphosphate (wild-type enzyme, and mutants H235P and N239L, pH 8.0, 30°C) [Lopez-Gallego 2010a]; 0.048 mM for (2E,6E)-farnesyl diphosphate (Cop6 loop graft mutant Cop6L4, pH 8.0, 30°C) [Lopez-Gallego 2010a]; 0.0707 mM for (2E,6E)-farnesyl diphosphate (mutant K233I, pH 8.0, 30°C) [Lopez-Gallego 2010a]
Function in Coprinopsis cinerea: Cop4 is a delta-cadinene synthase [Agger 2009]; the product profile of the wild-type and mutant enzymes is highly dependent on the pH value, the loop mutants show a much larger pH activity range, overview [Lopez-Gallego 2010a]
Variants in Coprinopsis cinerea: H235P (site-directed mutagenesis, the mutation converts Cop4 into a much more selective enzyme that produces (-)-germacrene D as the major cyclization product with 50% of total sesquiterpenes products. The mutant makes beta-ylangene, which is a diastereomer of beta-copaene and not synthesized by wild-type Cop4) [Lopez-Gallego 2010a]; K233I (site-directed mutagenesis, the mutant shows a highly altered product profile compared to the wild-type enzyme with decrease in beta-copaene amounts. Cop4 loop mutant K2331 also becomes more selective for ()-germacrene D under acidic or basic reaction conditions, although less so than the wild-type enzyme) [Lopez-Gallego 2010a]; N238L (site-directed mutagenesis, the mutant shows a slightly altered product profile compared to the wild-type enzyme with increase in beta-copaene amounts) [Lopez-Gallego 2010a]; N239L (site-directed mutagenesis, the mutation converts Cop4 into a much more selective enzyme that produces (-)-germacrene D as the major cyclization product with 50% of total sesquiterpenes products. The mutant makes beta-ylangene, which is a diastereomer of beta-copaene and not synthesized by wild-type Cop4) [Lopez-Gallego 2010a]; T236L (site-directed mutagenesis, the mutant shows a slightly altered product profile compared to the wild-type enzyme with increase in beta-copaene amounts) [Lopez-Gallego 2010a]
Subunits in Coprinopsis cinerea: structural homology modeling of Cop4 using the crystal structure of aristolochene synthase from Aspergillus terreus. Several polar side chains in the H-alpha1 loops of Cop4 and Cop3 move closer to side chains in the metal-binding DDXXD motif [Lopez-Gallego 2010a]; structural homology modeling, hydrogen bond interactions and metal ion coordination in the diphosphate bound closed conformation of the Cop models, overview [Lopez-Gallego 2010b]
pH optimum in Coprinopsis cinerea: 8 [Lopez-Gallego 2010a]
pH range in Coprinopsis cinerea: the product profile of the wild-type and mutant enzymes is highly dependent on the pH value, overview [Lopez-Gallego 2010a]; 5-10 (mutant enzymes N239L, H235P, and K233I) [Lopez-Gallego 2010a]; 8 (wild-type enzyme) [Lopez-Gallego 2010a]; changing the pH of the reaction drastically alters the fidelity of Cop4 and makes it a highly selective enzyme [Lopez-Gallego 2010b]
Temperature optimum in Coprinopsis cinerea: 30 °C (assay at) [Lopez-Gallego 2010a]
Temperature range in Coprinopsis cinerea: lowering the reaction temperature from 25°C to 4°C increases the selectivity of Cop4 for (-)-germacrene D. Increasing the reaction temperature to 37°C has the opposite effect and decreases the fidelity of Cop4. At this temperature Cop4 generates a relative larger fraction of products beta-cubebene, sativene delta-cadinene, and beta-copaene that are derived from a cadinyl cation intermediate [Lopez-Gallego 2010b]
Cloning in Coprinopsis cinerea: gene cop4, phylogenetic analysis [Agger 2009]; expression of wild-type and mutant Cop4 in Escherichia coli strain JM109 [Lopez-Gallego 2010a]
Names used in Coprinopsis cinerea: Cop4 [Agger 2009, Lopez-Gallego 2010a, Lopez-Gallego 2010b]; sesquiterpene synthase [Agger 2009, Lopez-Gallego 2010b]

Protein in Cananga odorata var. fruticosa: dwarf ylang ylang, grown in Singapore [Jin 2015]
Natural substrates and products in Cananga odorata var. fruticosa: (2E,6E)-farnesyl diphosphate -> beta-copaene + diphosphate [Jin 2015]; enzyme CoTPS2 is multifunctional and a terpene synthase that catalyses the synthesis of three sesquiterpenes, beta-ylangene, beta-copaene, and beta-cubebene [Jin 2015]
Metals and ions in Cananga odorata var. fruticosa: Mg2+ (required, enzyme CoTPS2 has the conserved aspartate-rich motif (DDXXD) and NSE/DTE motifs that chelate divalent metal ions, typically Mg2+, in the C-terminal domain) [Jin 2015]
Function in Cananga odorata var. fruticosa: evolution (the enzyme belongs to the terpene sythase superfamily, subfamily TPS-a. The arginine-tryptophan motif, R(R)X8W, present at the N terminus of most mono-TPS and in some sesqui-TPS and di-TPS, is found in CoTPS2. CoTPS2 does not contain a plastid Tp sequence) [Jin 2015]; metabolism (the enzyme is part of the biosynthesis of volatile organic compounds in flowers) [Jin 2015]; physiological function (recombinant CoTPS2 catalyses the synthesis of three compounds, beta-ylangene, beta-copaene, and beta-cubebene, from farnesyl diphosphate. CoTPS2 is a multifunctional beta-ylangene/beta-copaene/beta-cubebene synthase capable of producing three sesquiterpenes, beta-ylangene, beta-copaene, and beta-cubebene. The enzyme is part of the biosynthesis of volatile organic compounds (VOCs) in flowers. Floral scents are a key factor in plant-insect interactions and are vital for successful pollination. The scented flowers of Cananga odorata var. fruticosa are analysed by GC-MS and a total of 49 VOCs are identified at four different stages of flower development. The bulk of these VOCs are terpenes, mainly sesquiterpenes. Enzyme CoTPS2 is a multifunctional terpene synthase that catalyses the synthesis of three sesquiterpenes, beta-ylangene, beta-copaene, and beta-cubebene) [Jin 2015]
Localisation in Cananga odorata var. fruticosa: cytosol [Jin 2015]
Source tissue in Cananga odorata var. fruticosa: flower [Jin 2015]; flower bud (CoTPS2 is highly expressed at the floral bud stage) [Jin 2015]; leaf (very low expression level) [Jin 2015]; the enzyme expression increases from undeveloped small flowers to mature green flowers, is absent in mature yellow flowers, but very high in flower buds [Jin 2015]
pH optimum in Cananga odorata var. fruticosa: 7.4 (assay at) [Jin 2015]
Temperature optimum in Cananga odorata var. fruticosa: 30 °C (assay at) [Jin 2015]
Cloning in Cananga odorata var. fruticosa: gene TPS2, sequence comparisons and phylogenetic analysis and tree, quantitative real-time PCR enzyme expression analysis, recombinant expression of His-tagged enzyme in Escherichia coli strain BL21(DE3)pLysS, transient and functional recombinant expression of YFP-tagged enzyme CoTPS2 in transgenic Nicotiana benthamiana leaves in cytosol under control of CaMV 35S promoter via Agrobacterium tumefaciens-mediated transfection method [Jin 2015]
Purification in Cananga odorata var. fruticosa: recombinant His-tagged enzyme from Escherichia coli strain BL21(DE3)pLysS by nickel affinity chromatography [Jin 2015]
Names used in Cananga odorata var. fruticosa: CoTPS2 [Jin 2015]; TPS2 [Jin 2015]

Natural substrates and products in Coprinopsis cinerea ATCC MYA-4618: Cop4 synthesizes delta-cadinene as its major product, cf. EC 4.2.3.13. Cop4 cultures produce several sesquiterpene compounds betacubebene, sativene, beta-copaene, and cubebol [Agger 2009]
Substrates and products in Coprinopsis cinerea ATCC MYA-4618: Escherichia coli strains expressing Cop4 accumulate delta-cadinene as the major terpenoid, accounting for about 40% of the total sesquiterpenes detected [Agger 2009]

References:
[Agger 2009] Agger, S.; Lopez-Gallego, F.; Schmidt-Dannert, C. Diversity of sesquiterpene synthases in the basidiomycete Coprinus cinereus (2009), Mol. Microbiol., 72, 1181-1195.
[Lopez-Gallego 2010a] Lopez-Gallego, F.; Wawrzyn, G.; Schmidt-Dannert, C. Selectivity of fungal sesquiterpene synthases: Role of the active sites H-1alpha loop in catalysis (2010), Appl. Environ. Microbiol., 76, 7723-7733.
[Lopez-Gallego 2010b] Lopez-Gallego, F.; Agger, S.A.; Abate-Pella, D.; Distefano, M.D.; Schmidt-Dannert, C. Sesquiterpene synthases Cop4 and Cop6 from Coprinus cinereus: catalytic promiscuity and cyclization of farnesyl pyrophosphate geometric isomers (2010), ChemBioChem, 11, 1093-1106.
[Jin 2015] Jin, J.; Kim, M.J.; Dhandapani, S.; Tjhang, J.G.; Yin, J.L.; Wong, L.; Sarojam, R.; Chua, N.H.; Jang, I.C. The floral transcriptome of ylang ylang (Cananga odorata var. fruticosa) uncovers biosynthetic pathways for volatile organic compounds and a multifunctional and novel sesquiterpene synthase (2015), J. Exp. Bot., 66, 3959-3975 .